# PDE10A-CSN1S1 complex

Organism: Homo sapiens
Source: CORUM
Cell line: HEK293 cells
Purification: far western blotting; mass spectrometry studies of complexes; flag tag
Reference: PMID 33961781

Phosphodiesterase 10A (PDE10A) is a dual substrate PDE that can hydrolyze both cGMP and cAMP. In brain, PDE10A is almost exclusively expressed in the striatum. It was found to interact with CSN1S1 (PMID: 25762721). Some studies have revealed that CSN1S1 affects a variety of cellular physiological processes such as immune response and proliferation in various cells (PMID: 32828499).

Subunits (2):
- CSN1S1 (casein alpha s1): Alpha-S1-casein
- PDE10A (phosphodiesterase 10A): cAMP and cAMP-inhibited cGMP 3',5'-cyclic phosphodiesterase 10A

Functions: regulation of cAMP-mediated signaling; 3',5'-cyclic-GMP phosphodiesterase activity
Drugs: Dipyridamole is a non-selective phosphodiesterase (PDE) inhibitor and protects from alpha-Syn-induced toxicity. Beside PDE11, PDE6, and PDE5, dipyridamole potently inhibit PDE9 and PDE10 (PMID: 10725373). Neuroprotective efficacy of dipyridamole in human patients appears unlikely, since it does not penetrate the blood-brain barrier. It has little effects on cAMP but mainly elevates cGMP levels (PMID: 28904388).
